FIGURE 1: A comprehensive model integrating both the metabolic and transcriptional coordination of nucleotide and amino acid metabolisms upon stringent response in E. coli
Ribose 5-phosphate: the key metabolite bridging the metabolisms of nucleotides and amino acids during stringent response in Escherichia coli?. Paulina Katarzyna Grucela, et al. Microb Cell. 2023 Jul 3;10(7):141-144. PMC10311079, F1

(A) Amino acid starvation in E. coli leads to the activation of RelA to produce (p)ppGpp, which binds to the RNA polymerase (RNAP) to downregulate stable RNA (rRNA, tRNA) and upregulate amino acid biosynthesis genes at the transcriptional level. (B) At the metabolic level, (p)ppGpp directly inhibits (in red broken lines) the de novo and the salvage pathways (highlighted in red shadow) of purine nucleotides synthesis by targeting the PurF and Gpt/Hpt/Gsk proteins, respectively (in red font). Meanwhile, (p)ppGpp binds to PpnN (light blue font) and stimulates its activity (in blue broken lines) to degrade excess nucleotides, from both the redundant nucleotides and the degraded rRNAs/tRNAs. Degraded nucleotides lead to increased nucleobases (Gua, Xan, Hyp) (in blue up arrows) and R5P. The former ones bind to PurR to repress expression of genes (in red dotted lines) in the de novo purine and pyrimidine biosynthesis pathways. R5P, used to produce pRpp, enters the pentose phosphate pathway and culminates with the synthesis of (aromatic) amino acids and the intermediate metabolites. Metabolites highlighted with light blue up arrows are the ones that increased their concentrations upon amino acid starvation in the wild type E. coli, but not in the ΔppnN mutant strain []. The list of abbreviated metabolites is included in the inset.
